iZ_1308: Extracellular exchange
Organism: Escherichia coli O157:H7 str. EDL933
384 reactions.

Boundary reactions, extracellular space, leaves the system: Adenine; Adenosine; Adenosylcobalamin; Silver; Agmatine; 2-Oxoglutarate; Beta-Alanine; D-Alanine; L-Alanine; D-Alanyl-D-alanine; D-Allose; Allantoin; AMP; N-Acetyl-D-glucosamine(anhydrous)N-Acetylmuramic acid; L-Arabinose; Arbutin; Fe(III)dicitrate; Ferric 2,3-dihydroxybenzoylserine; Aerobactin minus Fe3; (R)-Propane-1,2-diol; (S)-Propane-1,2-diol; Aerobactin; 1,4-alpha-D-glucan; Fe(III)hydroxamate; Fe(III)hydoxamate, unloaded; 1,5-Diaminopentane; 2',3'-Cyclic AMP; 2',3'-Cyclic CMP; 2',3'-Cyclic GMP; 2',3'-Cyclic UMP; 2,3-diaminopropionate; Meso-2,6-Diaminoheptanedioate; 2-Dehydro-3-deoxy-D-gluconate; Ferrichrome; Ferrichrome minus Fe(III); Fe-enterobactin; Generic ferrioxamine-Fe-III; Ferroxamine minus Fe(3); Formate; D-Fructose; Fructoselysine; D-Fructuronate; 3,4-Dihydroxyphenylacetaldehyde; 3 AMP; 3 CMP; Guanosine 3 phosphate; L-Fucose; 3-hydroxycinnamic acid; L-Arginine; 3-Hydroxypropanoate; 3-(3-hydroxy-phenyl)propionate; 3 UMP; Fumarate; Fusidic acid; D-Glucose 1-phosphate; Sn-Glycero-3-phosphocholine; 4-Aminobutanoate; Sn-Glycero-3-phosphoethanolamine; 4-Hydroxyphenylacetaldehyde; L-Ascorbate; 5-Dehydro-D-gluconate; Glycerophosphoglycerol; L-Asparagine; Sn-Glycero-3-phospho-1-inositol; Glycerophosphoserine; D-Glucose 6-phosphate; D-Galactose; 5-Methylthio-D-ribose; L-alanine-D-glutamate; L-alanine-D-glutamate-meso-2,6-diaminoheptanedioate; L-alanine-D-glutamate-meso-2,6-diaminoheptanedioate-D-alanine; L-alanine-L-glutamate; Acetate; Acetoacetate; Beta D-Galactose; Alpha-D-Galactose 1-phosphate; D-Galactarate; D-Galactonate; Acetaldehyde; N-Acetyl-D-galactosamine; Arsenite; N-Acetyl-D-galactosamine 1-phosphate; L-Galactonate; Galactitol; L-Aspartate; D-Galacturonate; D-Glucosamine; D-Glucosamine 6-phosphate; N-Acetyl-D-glucosamine; N-Acetyl-D-glucosamine 1-phosphate; N-Acetyl-D-mannosamine; N-Acetylmuramate; Gamma-butyrobetaine; GDP; N-Acetylneuraminate; 4-Amino-4-deoxy-L-arabinose modified core oligosaccharide lipid A; Biotin; D-Gluconate; D-Glucarate; D-Glucuronate; D-Glucuronate 1-phosphate; L-Glutamine; O-Acetyl-L-serine; Lactose; L-Glutamate; Butyrate (n-C4:0); Glycine; D-Glyceraldehyde; L-Leucine; KDO(2)-lipid (A); Cold adapted KDO(2)-lipid (A); Lipoate; Glycine betaine; Glycerol; Butanesulfonate; (R)-Glycerate; Glycerol 2-phosphate; L-Lysine; L-Lyxose; D-Malate; Glycerol 3-phosphate; Glycolate; L-Malate; Maltose; GMP; Cobinamide; Guanosine; Maltohexaose; Maltopentaose; Maltotriose; Oxidized glutathione; Reduced glutathione; GTP; Maltotetraose; D-Mannose; D-Mannose 6-phosphate; 2(alpha-D-Mannosyl)-D-glycerate; Melibiose; Methanol; Guanine; Hydrogen; Hydrogen peroxide; D-Methionine; Cadmium; Hydrogen sulfide; Hepta-acylated core oligosaccharide lipid A (E. coli); Hepta-acylated KDO(2)-lipid (A); L-Methionine; L-methionine-R-sulfoxide; Hexadecanoate (n-C16:0).
Boundary reactions, extracellular space, leaves the system: Cys Gly; Hexadecenoate (n-C16:1); Mercury charged 2; L-Methionine Sulfoxide; Minocycline; L-Histidine; Choline; L-Homoserine; Hexanoate (n-C6:0); Myo-Inositol hexakisphosphate; S-Methyl-L-methionine; Hypoxanthine; D-Mannitol; N,N'-diacetylchitobiose; L-Idonate; L-Isoleucine; Methanesulfonate; Nitrous oxide; Nicotinate; IMP; Indole; Myo-Inositol; Inosine; Isethionic acid; Citrate; NMN; Nitric oxide; Nitrite; KDO(2)-lipid IV(A); D-Lactate; Nitrate; L-Lactate; Novobiocin; (O16 antigen)x4 core oligosaccharide lipid A; Chloramphenicol; Superoxide anion; Octadecanoate (n-C18:0); CMP; Octadecenoate (n-C18:1); Octanoate (n-C8:0); Spermidine; Succinate; Ornithine; Orotate; Sucrose; Phenylacetaldehyde; Phenethylamine; L-Phenylalanine; Protoheme; (R)-Pantothenate; Sulfoacetate; D-tartrate; L-tartrate; Taurine; Thiocyanate; Thiamin; L-Threonine; Propionate (n-C3:0); Propanal; Phenylpropanoate; L-Threonine O-3-phosphate; Core oligosaccharide lipid A; Thymine; Thymidine; Phosphonate; L-Proline; L-Prolinylglycine; Trimethylamine; Core oligosaccharide lipid A diphosphate; Trimethylamine N-oxide; Trehalose; Psicoselysine; O-Phospho-L-serine; Putrescine; L-Tryptophan; Coprogen; Thiosulfate; Pyridoxamine; Pyridoxal; Coprogen unloaded (no Fe(III)); Pyridoxine; Tetradecanoate (n-C14:0); Tetradecenoate (n-C14:1); Tetracycline; Tyramine; Pyruvate; Quinate; Alpha-D-Ribose 5-phosphate; Rifampin; L-Tyrosine; L-Carnitine; Phosphotyrosine; UDP-N-acetyl-D-glucosamine; UDP-N-acetyl-D-galactosamine; D-Ribose; L-Rhamnose; D-Sorbitol; D-Serine; UDPglucose; UDPgalactose; D-Carnitine; UDP-D-glucuronate; UMP; L-Serine; Shikimate; Uracil; Urea; Sulfur dioxide; Uridine; Sulfite; Cytosine; L-Valine; Xanthine; Cu+; Xanthosine 5'-phosphate; Xanthosine; D-Xylose; L-Xylulose; Hydrogen cyanide; Cyanate; D-Cysteine; L-Cysteine; Cytidine; Deoxyadenosine; DAMP; Decanoate (n-C10:0); DCMP; Deoxycytidine; Dodecanoate (n-C12:0); DGMP; Deoxyguanosine; Dihydroxyacetone; DIMP C10H12N4O7P; Deoxyinosine; Dimethyl sulfide; Dimethyl sulfoxide; Dopamine; Doxorubicin; DTMP; DUMP; Deoxyuridine; (enterobacterial common antigen)x4 core oligosaccharide lipid A; Phosphoethanolamine KDO(2)-lipid (A); Enterochelin; Ethanolamine; Ethanesulfonate; Ethanol; D-Fructose 6-phosphate; Formaldehyde; Tricarballylate.
Boundary reactions, extracellular space, leaves the system: Ferrioxamine-B; Trithionate; 4-Hydroxy-L-threonine; Ferrioxamine-E-fe; Ferrioxamine-E; Phosphoenolpyruvate; 2-3-dihydroxybenzoylserine trimer; Tetrathionate; 4-Hydroxyphenylacetate; 4-Aminobenzoate; Cis-Aconitate; Salmochelin-S4; D-Tagatose; Ferrioxamine-G-fe; Oxaloacetate; Salmochelin-S2-Fe-III; Salmochelin-S2; L Cystine; N Ribosylnicotinamide; Aminoimidazole-riboside; 1-deoxy-D-xylulose; 2-3-dihydroxybenzoylserine trimer-Fe-III; 3-Phospho-D-glycerate; Deoxyribose; Ferrioxamine-B-fe; Salmochelin-S4-Fe-III; D-Glycerate 2-phosphate; Formamide; Membrane LPS mixture; Undecaprenyl diphosphate galactose-rhamnose-mannose-abequose; Salmochelin-SX; 2-Aminoethylphosphonate; Isocitrate; Undecaprenyl diphosphate galactose-rhamnose-mannose-abequose-acetyl; L-gulonate; O-antigen-x20-core-oligosaccharide-lipid-A; Ferrioxamine-G; Residual-atoms-of-reaction-DMBZIDSYN; Iron; KO-KDO-LIPID A; 3 Hydroxyphenylacetic acid; Diacetyl C4H6O2; 4 Hydroxyphenylacetic acid; Cellobiose; R R 2 3 Butanediol C4H10O2; 1,3-Propanediol; Ribitol; Benzoate; D-Arabitol; 3 Nitrotyramine; 6 Aminopenicillanic acid; Penicillin G; Phenylacetic acid; Salicin; D Galactosamine; Raffinose; O6 antigen x4 core oligosaccharide lipid A; D Arabinose.
Boundary reactions, extracellular space, both ways: D-Glucose; Calcium; Cob(I)alamin; H+; H2O; Magnesium; Manganese; Molybdate; Sodium; Ammonium; Nickel; Potassium; Chloride; O2; Sulfate; CO2; Co2+; Phosphate; Tungstate; Selenate; Selenite; Copper; Zinc; Fe2+; Iron (Fe3+).
Boundary reactions, extracellular space, closed by default: Chitobiose.